urotensin-II
Type: peptide

Targets:
- UT receptor [Uts2r] (agonist, full agonist; pKi 8.8; rat; PMID 15852036)
- UT receptor [UTS2R] (agonist, full agonist; pKi 8.5; human; PMID 15852036)
- UT receptor [Uts2r] (agonist, full agonist; pKi 8.6; mouse; PMID 11976263, 15852036)